ncam1b (ZFIN:ZDB-GENE-010822-2)
Organism: Danio rerio
Type: Gene Ontology causal activity model

Annotated activities:
- ncam1b acts causally upstream of or within axon guidance [mutant phenotype: PMID 21890892]